Pathway figure: Auxin and its role in protein sorting
Paper: The far side of auxin signaling: fundamental cellular activities and their contribution to a defined growth response in plants. Katarzyna Retzer, et al. Protoplasma. 2014;251(4):731-746. PMC4059964, F2

Caption: Auxin and its role in protein sorting. a Auxin binding by extracellular ABP1 (lilac) causes activation of ROP GTPases (purple) and downstream effectors RIC1 and RIC4 (green). ROP2-RIC4 stimulates F-actin (yellow) accumulation at localized domains, which is suggested to antagonize clathrin-mediated endocytosis of plasma membrane proteins like PINs. This pathway is antagonized by ROP6-RIC1 activity promoting local formation of cortical MT arrays (pink), which interferes with activation of ROP2. ROP2 on the other hand sequesters RIC1, thereby blocking formation of ordered MT arrays. ICR1, another ROP-interacting protein (light blue) is essential for polarized distribution of PIN proteins at the plasma membrane. This involves interaction with exocyst vesicle-tethering complex subunit SEC3 (white). b Decisions about endocytic sorting and further targeting on PIN proteins into the lytic vacuole depend on putative retromer subunit SNX1 (light blue), which functions as a gating factor, promoting protein recycling to the plasma membrane and thereby antagonizing vacuolar sorting. CLASP-(yellow)-mediated tethering of SNX1 to MTs (pink), links PIN sorting to cytoskeleton components and possibly ABP1-mediated signaling. Variations in auxin homeostasis sensed by nuclear SCFTIR1/AFB auxin receptor induce vacuolar sorting of PIN proteins. Mechanisms and pathways involved are still elusive
